Transcription factor: PLSCR1 (phospholipid scramblase 1)
Species: Homo sapiens
Database: CollecTRI
Content: signed transcription factor to target gene interactions collected from curated and text-mined resources

Targets with no sign in the literature, counted as activated by default (1):
- ITPR1 (inositol 1,4,5-trisphosphate receptor type 1): TFactS
